Organism: Homo sapiens

Regulation collected from pathway and interaction resources:
- E2F4 (Transcription factor E2F4) activates [this gene product] [ACSN, SPIKE; PMID 15782160, 18319725]
- hsa-miR-338 targets the mRNA of [this gene product] [miRTarBase; PMID 31496747]
- Binding partners, no direction known: ARPC3 [HuRI, IntAct; PMID 25416956, 32296183]

Intercellular roles and location: intracellular

Target: HOXA3
Identifier: O43365
Protein name: Homeobox protein Hox-A3